Organism: Homo sapiens
Assembly: Homodimer

Components:
ATF7 (Cyclic AMP-dependent transcription factor ATF-7, UniProt P17544), 2 copies

Evidence: physical interaction evidence used in manual assertion (ECO:0000353); intact:EBI-10891803
References: PMID 31958521, PMID 28186491, PMID 23661758

Complex: bZIP transcription factor complex, ATF7-ATF7
Complex Portal accession: CPX-6721

Transcription factor complex which binds to a specific DNA consensus sequence to regulate transcription. Required to maintain epithelial regenerative capacity and protect against cell death during intestinal epithelial damage and repair.

Properties: Dimerization is mediated by the basic leucine-zipper (bZIP) 60-80 amino acid domain, consisting of a highly conserved DNA binding basic region and a more diversified leucine zipper dimerization region. The latter domain adopts an alpha helical structure where leucine, or leucine-like, side chains line up on the same side of the helix and interact with the alpha helix of the leucine zipper of the other family member to enable dimer formation. DNA binding specificity appears to be linked to low-affinity binding sites which guide transcription factors to their cognate target sites.

Gene Ontology: DNA-binding transcription factor activity, RNA polymerase II-specific (GO:0000981); regulation of transcription by RNA polymerase II (GO:0006357); RNA polymerase II transcription regulatory region sequence-specific DNA binding (GO:0000977); RNA polymerase II transcription regulator complex (GO:0090575); nucleus (GO:0005634)